# The Pyridine-2,6-bis-Carboxamide Anion Transporter (PbC-AT) Family (TC 2.B.79)

Transporter Classification Database family. Class 2: Electrochemical Potential-driven Transporters; subclass 2.B: Nonribosomally synthesized porters.

The Pyridine-2,6-bis-Carboxamide Anion Transporter (PbC-AT) Family Advances in anion transport by synthetic supramolecular systems are discussed by Davis et al. 2020. Developments in the design of discrete molecular carriers for anions and supramolecular anion channels are reviewed followed by an overview of the use of these systems in biological systems as putative treatments for diseases such as cystic fibrosis and cancer. Pyridine-2,6-bis-carboxamide is a synthetic anion transporter (carrier) (see the third structure below, compounds 7 and 8). Compounds 1 - 6 are carriers in TC family 2.B.78.